EMT4 (SGD:S000006664)
GO-CAM causal activity model. Organism: Saccharomyces cerevisiae S288C.

Annotated activities:
- EMT4 acts in translational elongation [PMID 9023104]
- EMT4 has triplet codon-amino acid adaptor activity [PMID 9023104]
Other statements:
- EMT4 (located in cytosol) [PMID 9023104]